# zinc finger SWIM domain-containing protein 1
KEGG ortholog K26145
Symbol: ZSWIM1

[Functional classification]
- KEGG Orthology (KO) > Brite Hierarchies > Protein families: signaling and cellular processes > Domain-containing proteins not elsewhere classified
- Domain-containing proteins not elsewhere classified > Zinc finger domain-containing proteins > SWIM-type zinc finger domain-containing proteins

[Genes in model organisms]
- Homo sapiens (human): ZSWIM1
- Mus musculus (house mouse): Zswim1
- Rattus norvegicus (rat): Zswim1

[References]
- Ko KK et al. ZSWIM1: a novel biomarker in T helper cell differentiation. Immunol Lett 160:133-8 (2014) PMID:24508175
